MNXR197059: dolichyl-P-Glc:Glc2Man9GlcNAc2-PP-dolichol alpha-1,2-glucosyltransferase

Reaction: alpha-D-Glc-(1->3)-alpha-D-Glc-(1->3)-alpha-D-Man-(1->2)-alpha-D-Man-(1->2)-alpha-D-Man-(1->3)-[alpha-D-Man-(1->2)-alpha-D-Man-(1->3)-[alpha-D-Man-(1->2)-alpha-D-Man-(1->6)]-alpha-D-Man-(1->6)]-beta-D-Man-(1->4)-beta-D-GlcNAc-(1->4)-alpha-D-GlcNAc-diphosphodolichol (MNXM1370987) + a dolichyl beta-D-glucosyl phosphate (MNXM728545) = alpha-D-Glc-(1->2)-alpha-D-Glc-(1->3)-alpha-D-Glc-(1->3)-alpha-D-Man-(1->2)-alpha-D-Man-(1->2)-alpha-D-Man-(1->3)-[alpha-D-Man-(1->2)-alpha-D-Man-(1->3)-[alpha-D-Man-(1->2)-alpha-D-Man-(1->6)]-alpha-D-Man-(1->6)]-beta-D-Man-(1->4)-beta-D-GlcNAc-(1->4)-alpha-D-GlcNAc-diphosphodolichol (MNXM1371174) + H(+) (MNXM1) + C80 dolichol phosphate (MNXM731232)
Mass and charge balanced.
EC numbers: 2.4.1.256 (dolichyl-P-Glc:Glc2Man9GlcNAc2-PP-dolichol alpha-1,2-glucosyltransferase)

The same reaction in each source database:
- MetaCyc RXN-5472: a dolichyl beta-D-glucosyl phosphate + alpha-D-Glc-(1->3)-alpha-D-Glc-(1->3)-alpha-D-Man-(1->2)-alpha-D-Man-(1->2)-alpha-D-Man-(1->3)-[alpha-D-Man-(1->2)-alpha-D-Man-(1->3)-[alpha-D-Man-(1->2)-alpha-D-Man-(1->6)]-alpha-D-Man-(1->6)]-beta-D-Man-(1->4)-beta-D-GlcNAc-(1->4)-alpha-D-GlcNAc-diphosphodolichol => alpha-D-Glc-(1->2)-alpha-D-Glc-(1->3)-alpha-D-Glc-(1->3)-alpha-D-Man-(1->2)-alpha-D-Man-(1->2)-alpha-D-Man-(1->3)-[alpha-D-Man-(1->2)-alpha-D-Man-(1->3)-[alpha-D-Man-(1->2)-alpha-D-Man-(1->6)]-alpha-D-Man-(1->6)]-beta-D-Man-(1->4)-beta-D-GlcNAc-(1->4)-alpha-D-GlcNAc-diphosphodolichol + a dolichyl phosphate + H+
